Pathway figure: Network of common target proteins between erucin and triple-negative breast cancer (TNBC)
Paper: Erucin Targets Oncogenic Signaling Pathways in Triple-Negative Breast Cancer: An Integrated Network Pharmacology and In Vitro Study. Humera Banu, et al. Life (Basel). 2026 May;16(5). PMC13208285, F3
Possible Homo sapiens genes, matched automatically to the figure's text: MMP14, MMP9, NCSTN, PDE4A, PDE4D, PDGFRA, MIF, PLA2G6, MAPK3, PSEN1, MAOB, KMO, MMP13, MMP2, MPO, PDGFRB, PPARG, GLP1R, FAAH, EPHX1, KCNJ11, ELANE, CYP2D6, MAPK1, HRH3, FLT3, ERBB2, KCNMA1, EPAS1, EGFR, CYP2A6, PTGS2, CA1, RELA, APP, SLC6A3, AKT1, TBXAS1, TXN, ADRA1A, ABCC8, SLC6A4, ADRA2B, STAT3, ADRA1B, TRPA1, ACHE, ABCC1, CYP19A1, CYP1A2, CTSL, CTSS, CTSK, CSNK2A2, CTSB, CNR1, CHRNA4, CHRM1, CCNT1, CCNB1, ALPL, AR, CA12, CA9, CDK9, CCNH

Caption: Network of common target proteins between erucin and triple-negative breast cancer (TNBC). The protein–protein interaction (PPI) network illustrates the shared targets between Erucin and TNBC. Each node represents a common protein target, while the edges (light blue lines) denote predicted or known interactions among these targets. Nodes are color-coded based on cluster groupings or functional modules identified via network topology analysis, highlighting the complex connectivity and potential signaling pathways modulated by erucin in the context of TNBC
